Text mining of the figure suggests these Homo sapiens genes: HRG, NGF, NF1, FAS, CD14, TAB2, ECSIT

Caption: KEGG MAPK signalling pathway. (Zone 1: red, zone 2: orange, zone 3: yellow).
Paper: Modelling human protein interaction networks as metric spaces has potential in disease research and drug target discovery. Emad Fadhal, et al. BMC Syst Biol. 2014;8:68-68. PMC4088370, F2
Pathway figure: KEGG MAPK signalling pathway
